Pathway figure: Network of genes in mice immunized with UV-V after SARS-CoV challenge
Paper: Effects of Toll-Like Receptor Stimulation on Eosinophilic Infiltration in Lungs of BALB/c Mice Immunized with UV-Inactivated Severe Acute Respiratory Syndrome-Related Coronavirus Vaccine. Naoko Iwata-Yoshikawa, et al. J Virol. 2014 Aug;88(15):8597-8614. PMC4135953, F9
Possible Homo sapiens genes, matched automatically to the figure's text: CD300E, LIPG, TANK, TLR3, SAA2, IRF7, CFB, PTX3, MYD88, MMP14, ADM, INHBA, TNFAIP2, PLAT, SLPI, TLR9, IKBKE

Caption: A network of genes in mice immunized with UV-V after SARS-CoV challenge. A direct comparison of gene expression profiles in the lungs of UV-V- and UV-V+TLR-immunized mice is shown. The diagrams show the TLR3 and TLR4 signaling pathways. Genes shown in red were upregulated, and those in green were downregulated, compared with expression for the PBS group. Several genes downstream of TLR3 and TLR4 signaling were upregulated in UV-V+TLR-immunized mice (B) compared with expression in UV-V-immunized mice (A). We overlaid gene expression data on the formed network using Ingenuity Pathway Analysis software.
